CMP-3-deoxy-D-manno-octulosonate biosynthesis in Delftia acidovorans (strain DSM 14801 / SPH-1)

Class: Nucleotide-sugar biosynthesis

Sub-pathway: CMP-3-deoxy-D-manno-octulosonate from 3-deoxy-D-manno-octulosonate and CTP
Step 1 of 1: 3-deoxy-manno-octulosonate cytidylyltransferase, gene kdsB (Daci_3568), UniProt A9BWI2, EC 2.7.7.38
  3-deoxy-alpha-D-manno-oct-2-ulosonate + CTP = CMP-3-deoxy-beta-D-manno-octulosonate + diphosphate [RHEA:23448]
  Location: Cytoplasm
  Function: Activates KDO (a required 8-carbon sugar) for incorporation into bacterial lipopolysaccharide in Gram-negative bacteria.
  Evidence for the pathway: by sequence model
